Reaction: trans,octacis-decaprenylphospho-beta-D-ribofuranose 5-phosphate phosphohydrolase
KEGG reaction R13371

[Equation]
trans,octacis-Decaprenylphospho-beta-D-ribofuranose 5-phosphate + H2O <=> trans,octacis-Decaprenylphospho-beta-D-ribofuranose + Orthophosphate

[Compounds]
H2O (C00001, H2O)
Orthophosphate (C00009, H3PO4)
trans,octacis-Decaprenylphospho-beta-D-ribofuranose 5-phosphate (C20352, C55H92O11P2)
trans,octacis-Decaprenylphospho-beta-D-ribofuranose (C20368, C55H91O8P)

[Enzymes]
decaprenylphosphoryl-5-phosphoribose phosphatase (EC 3.1.3.111)
